# Zinc finger protein 12 (gene ZNF12, UniProt A8KC86, BMDBP02422)

Organism: Bos taurus
Type: enzyme
General function: Involved in nucleic acid binding

## Associated metabolites
Zinc